Pathway figure: Ca2+ and ROS crosstalk between ER and mitochondria, with emphasis on redox control of the MCU
Paper: Mitochondrial Ca2+ transport in the endothelium: regulation by ions, redox signalling and mechanical forces. B. Rita Alevriadou, et al. J R Soc Interface. 2017 Dec;14(137):20170672. PMC5746573, F2
Candidate Homo sapiens genes, from OCR of the figure and alias matching: MCU, MROS, MCUR1, GSS

Caption: Ca2+ and ROS crosstalk between ER and mitochondria, with emphasis on redox control of the MCU. (a) In a non-excitable cell exposed to a chemical agonist, binding of the agonist to a cell surface receptor activates the GP/PLC/IP3pathway. IP3 activates the IP3R and causes Ca2+ release from the ER. Both mitochondrial Ca2+ uptake via the MCU and Ca2+ release via the mNCX differentially regulate the activation of IP3R in the MAM region (because IP3R is also regulated by Ca2+) and, thus, play a role in shaping the [Ca2+]i transients and oscillations in response to the agonist. Mitochondrial Ca2+ release is thought to also help refill the ER via the SERCA. High [Ca2+]m stimulates respiratory chain activity, leading to higher amounts of mROS. MROS can target the MCU and, following diffusion in the MAM region, the IP3R and SERCA, further amplifying the disruption of Ca2+ and ROS homeostasis. (Adapted from [,].) (b) The MCU senses mROS via oxidation of the matrix-facing Cys-97. S-glutathionylation of Cys-97 induces a conformational change (and causes channel clustering; not shown) leading to increased MCU activity/mitochondrial Ca2+ uptake. (Adapted from [,].)
